MNXR171068: reaction in the MetaNetX namespace

Reaction: L-glutamyl-[protein] + NAD(+) = 5-O-(ADP-D-ribosyl)-L-glutamyl-[protein] + nicotinamide
Not balanced or not checked.
Compounds:
- L-glutamyl-[protein] (MNXM1089969; rheaG:10208)
- NAD(+) (MNXM8; chebi:57540), C21H26N7O14P2, charge -1, SMILES NC(=O)C1=CC=C[N+]([C@@H]2O[C@H](COP(=O)([O-])OP(=O)([O-])OC[C@H]3O[C@@H](N4C=NC5=C4N=CN=C5N)[C@H](O)[C@@H]3O)[C@@H](O)[C@H]2O)=C1
- 5-O-(ADP-D-ribosyl)-L-glutamyl-[protein] (MNXM1091031; rheaG:15089)
- nicotinamide (MNXM216; chebi:17154), C6H6N2O, charge 0, SMILES NC(=O)C1=CC=CN=C1

The same reaction in each source database:
- Rhea 58224: L-glutamyl-[protein] + NAD(+) = 5-O-(ADP-D-ribosyl)-L-glutamyl-[protein] + nicotinamide
